Pathway: 5-phospho-alpha-D-ribose 1-diphosphate biosynthesis
Organism: Cupriavidus necator (strain ATCC 17699 / DSM 428 / KCTC 22496 / NCIMB 10442 / H16 / Stanier 337) (Ralstonia eutropha)

Class: Metabolic intermediate biosynthesis

Sub-pathway: 5-phospho-alpha-D-ribose 1-diphosphate from D-ribose 5-phosphate (route II)
Step 3 of 3: Bifunctional ribose 1,5-bisphosphokinase-thymidine phosphorylase, gene phnN (H16_B0558), UniProt Q0K3R9, EC 2.7.4.23, 2.4.2.4
  alpha-D-ribose 1,5-bisphosphate + ATP = 5-phospho-alpha-D-ribose 1-diphosphate + ADP [RHEA:20109]
  thymidine + phosphate = 2-deoxy-alpha-D-ribose 1-phosphate + thymine [RHEA:16037]
  Function: Catalyzes the phosphorylation of ribose 1,5-bisphosphate to 5-phospho-D-ribosyl alpha-1-diphosphate (PRPP).
